Folate metabolic pathway single nucleotide polymorphisms: a predictive pharmacogenetic marker of methotrexate response in Indian (Asian) patients with rheumatoid arthritis
Folate metabolic pathway single nucleotide polymorphisms: a predictive pharmacogenetic marker of methotrexate response in Indian (Asian) patients with rheumatoid arthritis. Yogita Ghodke-Puranik, et al. Pharmacogenomics. 2015 Dec;16(18):2019-2034. PMC4976849, F1

Figure illustrates schematic representation of the intracellular folate biosynthetic pathway and related pathways. Enzymes involved in different pathways are denoted in bold. Transporter/enzyme polymorphisms genotyped in the current study are highlighted in bold with red font. Transporters: ABCB1 and ABCC1–4: Adenosine triphosphate–binding cassette (ABC) transporters; hFR: Human folate carrier; RFC-1: Reduced folate carrier1. Enzymes: ADA: Adenosine deaminase; ATIC: 5-aminoimidazole-4-carboxamide ribonucleotide transformylase/IMP cyclohydrolase; CBS: Cystathionine-β-synthase; CL: Cystathionine lyase; DHFR: Dihydrofolate reductase; FPGS: Folylpolyglutamyl synthase; GART: Glycinamide ribonucleotide formyltransferase; GGH_γ: Glutamyl hydrolase; MS: Methionine synthase; MTHFR: Methylenetetrahydrofolate reductase; MTHFD1: Methylenetetrahydrofolate dehydrogenase; MTRR: Methionine synthase reductase; SHMT: Serine hydroxymethyltransferase; TS: Thymidylate synthase. Metabolites: ADP: Adenosine diphosphate; AICAR: 5-aminoimidazole-4-carboxamide ribonucleotide; AMP: Adenosine monophosphate; ATP: Adenosine triphosphate; CH3: Methyl group; DHF: Dihydrofolate; dTMP: Deoxythymidine-5′-monophospate; dUMP: Deoxyuridine-5′-monophospate; FAICAR: 10-formyl-AICAR; IMp: Inosine monophosphate; GAR: Glycinamide ribonucleotide; MTX: Methotrexate; MTX-PG: methotrexate polyglutamates; THF: tetrahydrofolate. Vitamins: B2, B6 and B12 are cofactors in the pathway.

Automatic matches of the figure's words to Homo sapiens gene names (unchecked): RFC1, ADA, DHFR, ABCC4, ABCC3, GGH, FPGS, ATIC, ABCC1, ABCC2, ABCB1, GART, MTHFD1, MTRR, HLA-DRB1, MTHFR, CBS
